Organism: Azotobacter vinelandii AvOP
Source: RegPrecise 3
Regulator type: Transcription factor
Regulation mode: activator (repressor)
Size: 1 genes in 1 operons
Method: comparative genomics reconstruction; positions are relative to the first gene's start codon

Regulated operons:
- copZ. Site: ACCTTGCCCGGGGGGCAAGCT at -59 (score 5.2). Genes: copZ (Avin_10070): Copper chaperone.

Regulon: CueR regulon
Biological process: Copper resistance
Effector: Copper ion, (Cu+)
Regulator family: MerR
Regulator locus tag: Avin_10060
Regulog: CueR - Pseudomonadaceae
